Pathway: L-lysine biosynthesis via DAP pathway
Organism: Persephonella marina (strain DSM 14350 / EX-H1)

Class: Amino-acid biosynthesis

Sub-pathway: (S)-tetrahydrodipicolinate from L-aspartate
Step 3 of 4: 4-hydroxy-tetrahydrodipicolinate synthase, gene dapA (PERMA_0058), UniProt C0QT41, EC 4.3.3.7
  L-aspartate 4-semialdehyde + pyruvate = (2S,4S)-4-hydroxy-2,3,4,5-tetrahydrodipicolinate + H2O + H(+) [RHEA:34171]
  Location: Cytoplasm
  Function: Catalyzes the condensation of (S)-aspartate-beta-semialdehyde [(S)-ASA] and pyruvate to 4-hydroxy-tetrahydrodipicolinate (HTPA).
  Evidence for the pathway: by sequence model
